meis3 (ZFIN:ZDB-GENE-010406-2)
Organism: Danio rerio
Type: Gene Ontology causal activity model

Annotated activities:
- meis3 acts causally upstream of or within enteric nervous system development [PMID 26354419]
- meis3 acts causally upstream of or within exocrine pancreas development [PMID 17942484]
- meis3 acts causally upstream of or within neural crest cell migration involved in autonomic nervous system development [PMID 26354419]
- meis3 acts causally upstream of or within pancreas development [PMID 17289013]
- meis3 has sequence-specific DNA binding [PMID 24480644]